Curated chemical-gene interactions, Comparative Toxicogenomics Database
Organism: Homo sapiens

Interactions in context:
- the compound inhibits the reaction [Dihydrotestosterone binds to AR protein] (PMID 9182867)

Compound: L 245976 (MeSH C106499)
